Pathway figure: Emerging Biological Functions of IL-17A: A New Target in Chronic Obstructive Pulmonary Disease?
Paper: Emerging Biological Functions of IL-17A: A New Target in Chronic Obstructive Pulmonary Disease?. Meiling Liu, et al. Front Pharmacol. 2021;12:695957. PMC8294190, F1
Candidate Homo sapiens genes, from OCR of the figure and alias matching: IL17RC, TRAF6, IL17RB, IL17RE

Caption: Schematic represent IL-17 family subgroup and their corresponding receptors from IL-17 receptor family. IL-17A, IL-17A/F and IL-17F share the IL-17RA/RC heterodimeric receptor. The intracellular domains of all IL-17R encode conserved SEFIR domains which interact with a corresponding SEFIR motif on the adaptor Act1, then they combine with TRAF6 to activate the pathway of NF-κB and MAPK. However, TRAF3 could inhibit SEFIR- Act1- TRAF6 pathway by competitive binding the IL-17RA directly. Only IL-17RA own the CBAD and TILL, which can promote the target gene expressions via C/EBP β pathway.
